Organism: Salmonella newport (strain SL254)

Member: Phosphomethylpyrimidine synthase, gene thiC (SNSL254_A4496), UniProt B4T0Z6, EC 4.1.99.17
  5-amino-1-(5-phospho-beta-D-ribosyl)imidazole + S-adenosyl-L-methionine = 4-amino-2-methyl-5-(phosphooxymethyl)pyrimidine + CO + 5'-deoxyadenosine + formate + L-methionine + 3 H(+) [RHEA:24840]
  Cofactors: [4Fe-4S] cluster
  Function: Catalyzes the synthesis of the hydroxymethylpyrimidine phosphate (HMP-P) moiety of thiamine from aminoimidazole ribotide (AIR) in a radical S-adenosyl-L-methionine (SAM)-dependent reaction.
  Evidence for the pathway: by sequence model
Member: tRNA sulfurtransferase, gene thiI (SNSL254_A0472), UniProt B4SWR7, EC 2.8.1.4
  [ThiI sulfur-carrier protein]-S-sulfanyl-L-cysteine + a uridine in tRNA + 2 reduced [2Fe-2S]-[ferredoxin] + ATP + H(+) = [ThiI sulfur-carrier protein]-L-cysteine + a 4-thiouridine in tRNA + 2 oxidized [2Fe-2S]-[ferredoxin] + AMP + diphosphate [RHEA:24176]
  [ThiS sulfur-carrier protein]-C-terminal Gly-Gly-AMP + S-sulfanyl-L-cysteinyl-[cysteine desulfurase] + AH2 = [ThiS sulfur-carrier protein]-C-terminal-Gly-aminoethanethioate + L-cysteinyl-[cysteine desulfurase] + A + AMP + 2 H(+) [RHEA:43340]
  Location: Cytoplasm
  Evidence for the pathway: by sequence model

Sub-pathway: 4-methyl-5-(2-phosphoethyl)-thiazole from 5-(2-hydroxyethyl)-4-methylthiazole
Step 1 of 1: Hydroxyethylthiazole kinase, gene thiM (SNSL254_A2334), UniProt B4SXX8, EC 2.7.1.50
  5-(2-hydroxyethyl)-4-methylthiazole + ATP = 4-methyl-5-(2-phosphooxyethyl)-thiazole + ADP + H(+) [RHEA:24212]
  Cofactors: Mg(2+)
  Function: Catalyzes the phosphorylation of the hydroxyl group of 4-methyl-5-beta-hydroxyethylthiazole (THZ).
  Evidence for the pathway: by sequence model

Sub-pathway: thiamine phosphate from 4-amino-2-methyl-5-diphosphomethylpyrimidine and 4-methyl-5-(2-phosphoethyl)-thiazole
Step 1 of 1: Thiamine-phosphate synthase, gene thiE (SNSL254_A4495), UniProt B4T0Z5, EC 2.5.1.3
  2-[(2R,5Z)-2-carboxy-4-methylthiazol-5(2H)-ylidene]ethyl phosphate + 4-amino-2-methyl-5-(diphosphooxymethyl)pyrimidine + 2 H(+) = thiamine phosphate + CO2 + diphosphate [RHEA:47844]
  2-(2-carboxy-4-methylthiazol-5-yl)ethyl phosphate + 4-amino-2-methyl-5-(diphosphooxymethyl)pyrimidine + 2 H(+) = thiamine phosphate + CO2 + diphosphate [RHEA:47848]
  4-methyl-5-(2-phosphooxyethyl)-thiazole + 4-amino-2-methyl-5-(diphosphooxymethyl)pyrimidine + H(+) = thiamine phosphate + diphosphate [RHEA:22328]
  Cofactors: Mg(2+)
  Function: Condenses 4-methyl-5-(beta-hydroxyethyl)thiazole monophosphate (THZ-P) and 2-methyl-4-amino-5-hydroxymethyl pyrimidine pyrophosphate (HMP-PP) to form thiamine monophosphate (TMP).
  Evidence for the pathway: by sequence model

Sub-pathway: thiamine phosphate from thiamine
Step 1 of 1: Thiamine kinase, gene thiK (SNSL254_A1307), UniProt B4T340, EC 2.7.1.89
  thiamine + ATP => thiamine phosphate + ADP + H(+) [RHEA:12012]
  Evidence for the pathway: by sequence model

Pathway: thiamine diphosphate biosynthesis (cofactor biosynthesis) in Salmonella newport (strain SL254).
